cortisol + reduced [NADPH--hemoprotein reductase] + O2 = 6beta-hydroxycortisol + oxidized [NADPH--hemoprotein reductase] + H2O + H(+)
Rhea reaction RHEA:55828

Left side:
- cortisol: CHEBI:17650; formula C21H30O5, charge 0; SMILES C[C@]12CCC(=O)C=C1CC[C@@H]1[C@@H]2[C@@H](O)C[C@@]2(C)[C@H]1CC[C@]2(O)C(=O)CO
- reduced [NADPH--hemoprotein reductase]: GENERIC:11964; reactive part FMNH2 (CHEBI:57618)
- O2 [dioxygen]: CHEBI:15379; formula O2, charge 0; SMILES O=O
Right side:
- 6beta-hydroxycortisol [6β-hydroxycortisol]: CHEBI:139271; formula C21H30O6, charge 0; SMILES C[C@]12CCC(=O)C=C1[C@H](O)C[C@@H]1[C@@H]2[C@@H](O)C[C@@]2(C)[C@H]1CC[C@]2(O)C(=O)CO
- oxidized [NADPH--hemoprotein reductase]: GENERIC:11965; reactive part FMN (CHEBI:58210)
- H2O [water]: CHEBI:15377; formula H2O, charge 0; SMILES O
- H(+) [hydron]: CHEBI:15378; formula H, charge 1; SMILES [H+]
Reaction SMILES (left to right): [H][C@@]12CC[C@](O)(C(=O)CO)[C@@]1(C)C[C@H](O)[C@@]1([H])[C@@]2([H])CCC2=CC(=O)CC[C@@]21C.CC1=C(C)C=C2C(=C1)NC1=C(NC(=O)NC1=O)N2C[C@H](O)[C@H](O)[C@H](O)COP(=O)([O-])[O-].O=O>>[H][C@@]12CC[C@](O)(C(=O)CO)[C@@]1(C)C[C@H](O)[C@@]1([H])[C@@]2([H])C[C@@H](O)C2=CC(=O)CC[C@@]21C.CC1=C(C)C=C2C(=C1)/N=C1/C(=O)[N-]C(=O)N=C1N2C[C@H](O)[C@H](O)[C@H](O)COP(=O)([O-])[O-].[H]O[H].[H+]
Status: approved, chemically balanced.

Enzymes curated in Swiss-Prot (1 proteins, 1 organisms):
- Homo sapiens (Human): CYP3A4, Cytochrome P450 3A4 (P08684; physiological direction left-to-right; experimental; PMID:21490593)

Literature: PMID:21490593
